# Taurine and hypotaurine biosynthesis (PW002480)

Organism: Saccharomyces cerevisiae S288C
Source: YMDB

## Reactions of these enzymes among the pathway's metabolites
1. 3-Sulfinoalanine => Hypotaurine + Carbon dioxide; enzyme: Glutamate decarboxylase (GAD1)
2. Cysteic acid => Taurine + Carbon dioxide; enzyme: Glutamate decarboxylase (GAD1)

## Proteins
Glutamate decarboxylase (GAD1, YMR250W, Q04792)

## Metabolites
Taurine; Carbon dioxide; Hypotaurine; 3-Sulfinoalanine; Cysteic acid